Left side:
- acrolein: CHEBI:15368; formula C3H4O, charge 0; SMILES C=CC=O
- hydrogen cyanide: CHEBI:18407; formula CHN, charge 0; SMILES C#N
Right side:
- (2S)-2-hydroxybut-3-enenitrile: CHEBI:197356; formula C4H5NO, charge 0; SMILES C=C[C@H](O)C#N
Reaction SMILES (left to right): [H]C(=C)C([H])=O.C#N>>C=C[C@H](O)C#N
Status: approved, chemically balanced.

Enzymes curated in Swiss-Prot (2 proteins, 2 organisms):
- Hevea brasiliensis (Para rubber tree) (Siphonia brasiliensis): HNL, (S)-hydroxynitrile lyase (P52704; experimental)
- Manihot esculenta (Cassava) (Jatropha manihot): HNL, (S)-hydroxynitrile lyase (P52705; experimental)

These participants make up RHEA:77411: acrolein + hydrogen cyanide = (2S)-2-hydroxybut-3-enenitrile
Gene Ontology function: GO:0052891 aliphatic (S)-hydroxynitrile lyase activity
Comment: Published in: Förster S., Roos J., Effenberger F., Wajant H. and Sprauer A. The first recombinant hydroxynitrile lyase and its application in the synthesis of (S)-cyanohydrins. Angew. Chem. Int. Ed. Engl. 35:437-439 (1996) DOI=10.1002/anie.199604371 Klempier N., Griengl H. Aliphatic (S)-cyanohydrins by enzyme catalyzed synthesis. Tetrahedron Lett. 34:4769-4772 (1993) DOI=10.1016/S0040-4039(00)74084-6
Specific form of: a monosubstituted aliphatic (S)-hydroxynitrile = an aldehyde + hydrogen cyanide (RHEA:56588)
